Casein kinase 1 epsilon (CK1E) as a potential therapeutic target in chronic liver disease
Casein kinase 1 epsilon (CK1ε) as a potential therapeutic target in chronic liver disease. Mwense Leya, et al. J Vet Sci. 2025 May;26(3). PMC12146023, F2

CK1, casein kinase 1; Wnt, Wingless/Integrated; DVL, dishevelled; MAPK, mitogen-activated protein kinase; PI3K, phosphoinositide 3 kinase; AKT, protein kinase B; TNF, tumor necrosis factor receptor; YAP, yes-associated protein 1; TAZ, PDZ-binding motif; GSK, glycogen synthase kinase; ROS, reactive oxygen species; DDX, DEAD-box RNA helicases; ANT2, adenine nucleotide translocase 2; JNK, c-Jun N-terminal kinase; Gli, glioma-associated oncogene homolog; NF-κB, nuclear factor-kappa B

Possible Homo sapiens genes, matched automatically to the figure's text: LRP5, LRP6, EGFR, TRAF3, APC, CTNNB1, GSK3B, TBK1, GLI3, GLI2, FASN
